MNXR205967: reaction in the MetaNetX namespace

Reaction: N-retinylidene-N-retinylethanolamine (MNXM114152) = lysophosphatidylcholine (MNXM1564021)
Not balanced or not checked.
Compounds:
- N-retinylidene-N-retinylethanolamine (MNXM114152; chebi:71980), C42H58NO, charge 1, SMILES CC1=C(/C=C/C(C)=C/C=C/C2=CC=[N+](CCO)C(/C=C(C)/C=C/C=C(C)/C=C/C3=C(C)CCCC3(C)C)=C2)C(C)(C)CCC1
- lysophosphatidylcholine (MNXM1564021; vmhM:lpchol_hs), C9H20NO7P*, charge 1, SMILES [*]C(=O)OC[C@@H](O)COP(=O)(O)OCC[N+](C)(C)C

The same reaction in each source database:
- VMH LPCHOL23AM: 2-Acyl-Sn-Glycero-3-Phosphocholine => lysophosphatidylcholine
